Pathway: IMP biosynthesis via de novo pathway
Organism: Oleidesulfovibrio alaskensis (strain ATCC BAA-1058 / DSM 17464 / G20) (Desulfovibrio alaskensis)

Class: Purine metabolism

Sub-pathway: N(2)-formyl-N(1)-(5-phospho-D-ribosyl)glycinamide from N(1)-(5-phospho-D-ribosyl)glycinamide (formate route)
Step 1 of 1: Formate-dependent phosphoribosylglycinamide formyltransferase, gene purT (Dde_2767), UniProt Q30XN3, EC 6.3.1.21
  N(1)-(5-phospho-beta-D-ribosyl)glycinamide + formate + ATP => N(2)-formyl-N(1)-(5-phospho-beta-D-ribosyl)glycinamide + ADP + phosphate + H(+) [RHEA:24829]
  Evidence for the pathway: by sequence model

Sub-pathway: 5-amino-1-(5-phospho-D-ribosyl)imidazole from N(2)-formyl-N(1)-(5-phospho-D-ribosyl)glycinamide
Step 2 of 2: Phosphoribosylformylglycinamidine cyclo-ligase, gene purM (Dde_1672), UniProt Q311C7, EC 6.3.3.1
  2-formamido-N(1)-(5-O-phospho-beta-D-ribosyl)acetamidine + ATP = 5-amino-1-(5-phospho-beta-D-ribosyl)imidazole + ADP + phosphate + H(+) [RHEA:23032]
  Location: Cytoplasm
  Evidence for the pathway: by sequence model
